Transcriptional Regulation by TP53

Organism: Homo sapiens
Source: Reactome R-HSA-3700989

The tumor suppressor TP53 (encoded by the gene p53) is a transcription factor. Under stress conditions, it recognizes specific responsive DNA elements and thus regulates the transcription of many genes involved in a variety of cellular processes, such as cellular metabolism, survival, senescence, apoptosis and DNA damage response. Because of its critical function, p53 is frequently mutated in around 50% of all malignant tumors. For a recent review, please refer to Vousden and Prives 2009 and Kruiswijk et al. 2015.
PMID: 26122615, 19410540

Parent pathway: Generic Transcription Pathway
Contains the pathways:
- TP53 Regulates Metabolic Genes
- TP53 Regulates Transcription of Cell Cycle Genes
- Regulation of TP53 Activity
- TP53 Regulates Transcription of DNA Repair Genes
- TP53 Regulates Transcription of Cell Death Genes

Genes (sub-pathways included) (364): AGO1, AGO2, AGO3, AGO4, AIFM2, AKT1, AKT2, AKT3, APAF1, ARID3A, ATF2, ATM, ATR, ATRIP, AURKA, AURKB, BANP, BARD1, BAX, BBC3, BCL2L14, BCL6, BID, BIRC5, BLM, BNIP3L, BRCA1, BRD1, BRD7, BRIP1, BRPF1, BRPF3, BTG2, CARM1, CASP1, CASP10, CASP2, CASP6, CCNA1, CCNA2, CCNB1, CCNE1, CCNE2, CCNG1, CCNH, CCNK, CCNT1, CCNT2, CDC25C, CDK1, CDK12, CDK13, CDK2, CDK5, CDK5R1, CDK7, CDK9, CDKN1A, CDKN1B, CDKN2A, CHD3, CHD4, CHEK1, CHEK2, CHM, CNOT1, CNOT10, CNOT11, CNOT12, CNOT2, CNOT3, CNOT4, CNOT6, CNOT6L, CNOT7, CNOT8, CNOT9, COX1, COX2, COX3, COX4I1, COX4I2, COX5A, COX5B, COX6A1, COX6A2, COX6B1, COX6B2, COX6C, COX7A1, COX7A2, COX7A2L, COX7B, COX7C, COX8A, COX8C, COXFA4, CPAP, CRADD, CREBBP, CSNK2A1, CSNK2A2, CSNK2B, CTDP1, CYCS, DAXX, DDB2, DDIT4, DNA2, DYRK2, E2F1, E2F4, E2F7, E2F8, EHMT1, EHMT2, ELL, ELOA, ELOA2, ELOB, ELOC, EP300, ERCC2, ERCC3, EXO1, FANCC, FANCD2, FANCI, FAS, FOS, G6PD, GADD45A, GATAD2A, GATAD2B, GLS, GLS2, GPI, GPX2, GSR, GTF2F1, GTF2F2, GTF2H1, GTF2H2, GTF2H3, GTF2H4, GTF2H5, HDAC1, HDAC2, HIGD1C, HIPK1, HIPK2, HUS1, IGFBP3, ING2, ING5, JMY, JUN, KAT5, KAT6A, KMT5A, L3MBTL1, LAMTOR1, LAMTOR2, LAMTOR3, LAMTOR4, LAMTOR5, LOC105376156, MAP2K6, MAPK11, MAPK14, MAPKAP1, MAPKAPK5, MBD3, MDC1, MDM2, MDM4, MEAF6, MIR26A1, MIR26A2, MLH1, MLST8, MNAT1, MOV10, MRE11, MSH2, MTA2, MTOR, NBN, NDRG1, NELFA, NELFB, NELFCD, NELFE, NLRC4, NOC2L, NPM1, NUAK1, PCBP4, PCNA, PDPK1, PERP, PHF20, PIDD1, PIN1, PIP4K2A, PIP4K2B, PIP4K2C, PIP4P1, PLAGL1, PLK2, PLK3, PMAIP1, PML, PMS2, POLR2A, POLR2B, POLR2C, POLR2D, POLR2E, POLR2F, POLR2G, POLR2H, POLR2I, POLR2J, POLR2K, POLR2L, POU4F1, POU4F2, PPP1R13B, PPP1R13L, PPP2CA, PPP2CB, PPP2R1A, PPP2R1B, PPP2R5C, PRDM1, PRDX1, PRDX2, PRDX5, PRELID1, PRELID3A, PRKAA1, PRKAA2, PRKAB1, PRKAB2, PRKAG1, PRKAG2, PRKAG3, PRMT1, PRMT5, PRR5, PTEN, RABGGTA, RABGGTB, RAD1, RAD17, RAD50, RAD51D, RAD9A, RAD9B, RBBP4, RBBP7, RBBP8, RBL1, RBL2, RFC2, RFC3, RFC4, RFC5, RFFL, RGCC, RHEB, RHNO1, RICTOR, RMI1, RMI2, RNF34, RPA1, RPA2, RPA3, RPS27A, RPTOR, RRAGA, RRAGB, RRAGC, RRAGD, RRM2B, SCO2, SESN1, SESN2, SESN3, SETD9, SFN, SGK1, SLC38A9, SMYD2, SSRP1, STEAP3, STK11, SUPT16H, SUPT4H1, SUPT5H, TAF1, TAF10, TAF11, TAF12, TAF13, TAF15, TAF1L, TAF2, TAF3, TAF4, TAF4B, TAF5, TAF6, TAF7, TAF7L, TAF8, TAF9, TAF9B, TBP, TCEA1, TFDP1, TFDP2, TIGAR, TMEM219, TNFRSF10A, TNFRSF10B, TNFRSF10C, TNFRSF10D, TNRC6A, TNRC6B, TNRC6C, TOP3A, TOPBP1, TP53, TP53AIP1, TP53BP2, TP53I3, TP53INP1, TP53RK, TP63, TP73, TPX2, TRIAP1, TSC1, TSC2, TTC5, TXN, TXNRD1, UBA52, UBB, UBC, USP2, USP7, WRN, YWHAB, YWHAE, YWHAG, YWHAH, YWHAQ, YWHAZ, ZNF385A, ZNF420